References for The Neurotransmitter:Sodium Symporter (NSS) Family (TC 2.A.22) (part 1 of 2)

Abe, H., T. Sugasaki, M. Kanehara, T. Shimada, S.J. Gomi, F. Ohbayashi, and T. Oshiki. (2000). Identification and genetic mapping of RAPD markers linked to the densonucleosis refractoriness gene, nsd-2, in the silkworm, Bombyx mori. Genes Genet Syst 75: 93-96.
Ambigapathy, G., T.J. McCowan, and L. Carvelli. (2024). Amphetamine exposure during embryogenesis changes expression and function of the dopamine transporter in Caenorhabditis elegans offspring. J Neurochem 168: 2989-2998.
Andersen, J., N. Stuhr-Hansen, L. Zachariassen, S. Toubro, S.M. Hansen, J.N. Eildal, A.D. Bond, K.P. Bøgesø, B. Bang-Andersen, A.S. Kristensen, and K. Strømgaard. (2011). Molecular determinants for selective recognition of antidepressants in the human serotonin and norepinephrine transporters. Proc. Natl. Acad. Sci. USA 108: 12137-12142.
Anderson, C.M., A. Howard, J.R. Walters, V. Ganapathy, and D.T. Thwaites. (2009). Taurine uptake across the human intestinal brush-border membrane is via two transporters: H+-coupled PAT1 (SLC36A1) and Na+- and Cl--dependent TauT (SLC6A6). J. Physiol. 587: 731-744.
Anderson, C.M.H., N. Edwards, A.K. Watson, M. Althaus, and D.T. Thwaites. (2022). Reshaping the Binding Pocket of the Neurotransmitter:Solute Symporter (NSS) Family Transporter SLC6A14 (ATB0,+) Selectively Reduces Access for Cationic Amino Acids and Derivatives. Biomolecules 12:.
Androutsellis-Theotokis, A., N.R. Goldberg, K. Ueda, T. Beppu, M.L. Beckman, S. Das, J.A. Javitch, and G. Rudnick. (2003). Characterization of a functional bacterial homologue of sodium-dependent neurotransmitter transporters. J. Biol. Chem. 278: 12703-12709.
Ansar, M., E. Ranza, M. Shetty, S.A. Paracha, M. Azam, I. Kern, J. Iwaszkiewicz, O. Farooq, C.J. Pournaras, A. Malcles, M. Kecik, C. Rivolta, W. Muzaffar, A. Qurban, L. Ali, Y. Aggoun, F.A. Santoni, P. Makrythanasis, J. Ahmed, R. Qamar, M.T. Sarwar, L.K. Henry, and S.E. Antonarakis. (2019). Taurine treatment of retinal degeneration and cardiomyopathy in a consanguineous family with SLC6A6 taurine transporter deficiency. Hum Mol Genet. [Epub: Ahead of Print]
Arribas-González, E., P. Alonso-Torres, C. Aragón, and B. López-Corcuera. (2013). Calnexin-Assisted Biogenesis of the Neuron.al Glycine Transporter 2 (GlyT2). PLoS One 8: e63230.
Aubrey, K.R., F.M. Rossi, R. Ruivo, S. Alboni, G.C. Bellenchi, A. Le Goff, B. Gasnier, and S. Supplisson. (2007). The transporters GlyT2 and VIAAT cooperate to determine the vesicular glycinergic phenotype. J. Neurosci. 27: 6273-6281.
Augier, E., E. Barbier, R.S. Dulman, V. Licheri, G. Augier, E. Domi, R. Barchiesi, S. Farris, D. Nätt, R.D. Mayfield, L. Adermark, and M. Heilig. (2018). A molecular mechanism for choosing alcohol over an alternative reward. Science 360: 1321-1326.
Bankir, L., G. Crambert, and R. Vargas-Poussou. (2024). The SLC6A18 Transporter Is Most Likely a Na-Dependent Glycine/Urea Antiporter Responsible for Urea Secretion in the Proximal Straight Tubule: Influence of This Urea Secretion on Glomerular Filtration Rate. Nephron 1-27. [Epub: Ahead of Print]
Banović, M., T. Bordukalo-Niksić, M. Balija, L. Cicin-Sain, and B. Jernej. (2010). Platelet serotonin transporter (5HTt): physiological influences on kinetic characteristics in a large human population. Platelets 21: 429-438.
Barilli, A., R. Visigalli, F. Ferrari, G. Borsani, V. Dall''Asta, and B.M. Rotoli. (2021). Flagellin From Stimulates ATB Transporter for Arginine and Neutral Amino Acids in Human Airway Epithelial Cells. Front Immunol 12: 641563.
Bartolomé-Martín, D., I. Ibáñez, D. Piniella, E. Martínez-Blanco, S.G. Pelaz, and F. Zafra. (2019). Identification of potassium channel proteins Kv7.2/7.3 as common partners of the dopamine and glutamate transporters DAT and GLT-1. Neuropharmacology. [Epub: Ahead of Print]
Beckman, M.L. and M.W. Quick. (1998). Neurotransmitter transporter: regulators of function and functional regulation. J. Membr. Biol. 164: 1-10.
Ben-Yona A. and Kanner BI. (2012). An Acidic Amino Acid Transmembrane Helix 10 Residue Conserved in the Neurotransmitter:Sodium:Symporters Is Essential for the Formation of the Extracellular Gate of the gamma-Aminobutyric Acid (GABA) Transporter GAT-1. J Biol Chem. 287(10):7159-68.
Ben-Yona, A., A. Bendahan, and B.I. Kanner. (2011). A glutamine residue conserved in the neurotransmitter:sodium:symporters is essential for the interaction of chloride with the GABA transporter GAT-1. J. Biol. Chem. 286: 2826-2833.
Benito-Muñoz, C., A. Perona, R. Felipe, G. Pérez-Siles, E. Núñez, C. Aragón, and B. López-Corcuera. (2021). Structural Determinants of the Neuron.al Glycine Transporter 2 for the Selective Inhibitors ALX1393 and ORG25543. ACS Chem Neurosci 12: 1860-1872.
Berfield, J.L., L.C. Wang, and M.E.A. Reith. (1999). Which form of dopamine is the substrate for the human dopamine transporter: the cationic or the uncharged species? J. Biol. Chem. 274: 4876-4882.
Bertram S., Cherubino F., Bossi E., Castagna M. and Peres A. (2011). GABA reverse transport by the neuronal cotransporter GAT1: influence of internal chloride depletion. Am J Physiol Cell Physiol. 301(5):C1064-73.
Bhat, S., M. Niello, K. Schicker, C. Pifl, H.H. Sitte, M. Freissmuth, and W. Sandtner. (2021). Handling of intracellular K determines voltage dependence of plasmalemmal monoamine transporter function. Elife 10:.
Billesbolle CB., Kruger MB., Shi L., Quick M., Li Z., Stolzenberg S., Kniazeff J., Gotfryd K., Mortensen JS., Javitch JA., Weinstein H., Loland CJ. and Gether U. (2015). Substrate-induced Unlocking of the Inner Gate Determines the Catalytic Efficiency of a Neurotransmitter:Sodium Symporter. J Biol Chem. 290(44):26725-38.
Bongers, B.J., H.J. Sijben, P.B.R. Hartog, A. Tarnovskiy, A.P. IJzerman, L.H. Heitman, and G.J.P. van Westen. (2023). Proteochemometric Modeling Identifies Chemically Diverse Norepinephrine Transporter Inhibitors. J Chem Inf Model 63: 1745-1755.
Borden, L.A., K.E. Smith, P.R. Hartig, T.A. Branchek, and R.L. Weinshank. (1992). Molecular heterogeneity of the γ-aminobutyric acid (GABA) transport system. J. Biol. Chem. 267: 21098-21104.
Boudko, D.Y., A.B. Kohn, E.A. Meleshkevitch, M.K. Dasher, T.J. Seron, B.R. Stevens, and W.R. Harvey. (2005). Ancestry and progeny of nutrient amino acid transporters. Proc. Natl. Acad. Sci. USA 102: 1360-1365.
Bröer, S. (2008). Amino acid transport across mammalian intestinal and renal epithelia. Physiol. Rev. 88: 249-286.
Broer A., K. Klingel, S. Kowalczuk, J.E. Rasko, J. Cavanaugh, S. Broer. (2004). Molecular cloning of mouse amino acid transport system B0, a neutral amino acid transporter related to Hartnup disorder. J. Biol. Chem. 279: 24467-24476.
Bröer, A., N. Tietze, S. Kowalczuk, S. Chubb, M. Munzinger, L.K. Bak, and S. Bröer. (2006). The orphan transporter v7-3 (slc6a15) is a Na+-dependent neutral amino acid transporter (B0AT2). Biochem. J. 393: 421-430.
Bröer, A., S. Balkrishna, G. Kottra, S. Davis, A. Oakley, and S. Bröer. (2009). Sodium translocation by the iminoglycinuria associated imino transporter (SLC6A20). Mol. Membr. Biol. 26: 333-346.
Bröer, A., Z. Hu, J. Kukułowicz, A. Yadav, T. Zhang, L. Dai, M. Bajda, R. Yan, and S. Bröer. (2024). Cryo-EM structure of ACE2-SIT1 in complex with Tiagabine. J. Biol. Chem. 107687. [Epub: Ahead of Print]
Cai, G., P.S. Salonikidis, J. Fei, W. Schwarz, R. Schülein, W. Reutter, and H. Fan. (2005). The role of N-glycosylation in the stability, trafficking and GABA-uptake of GABA-transporter 1. Terminal N-glycans facilitate efficient GABA-uptake activity of the GABA transporter. FEBS J. 272: 1625-1638.
Caltagarone J., Ma S. and Sorkin A. (2015). Dopamine transporter is enriched in filopodia and induces filopodia formation. Mol Cell Neurosci. 68:120-130.
Camargo, S.M., D. Singer, V. Makrides, K. Huggel, K.M. Pos, C.A. Wagner, K. Kuba, U. Danilczyk, F. Skovby, R. Kleta, J.M. Penninger, and F. Verrey. (2009). Tissue-specific amino acid transporter partners ACE2 and collectrin differentially interact with hartnup mutations. Gastroenterology 136: 872-882.
Camicia, F., H.R. Vaca, I. Guarnaschelli, U. Koziol, O.V. Mortensen, and A.C.K. Fontana. (2022). Molecular characterization of the serotonergic transporter from the cestode Echinococcus granulosus: pharmacology and potential role in the nervous system. Parasitol Res. [Epub: Ahead of Print]
Cao, H., X. Liu, Y. An, G. Zhou, Y. Liu, M. Xu, W. Dong, S. Wang, F. Yan, K. Jiang, and B. Wang. (2017). Dysbiosis contributes to chronic constipation development via regulation of serotonin transporter in the intestine. Sci Rep 7: 10322.
Caplan, D.A., J.O. Subbotina, and S.Y. Noskov. (2008). Molecular mechanism of ion-ion and ion-substrate coupling in the Na+-dependent leucine transporter LeuT. Biophys. J. 95: 4613-4621.
Carvelli, L., R.D. Blakely, and L.J. DeFelice. (2008). Dopamine transporter/syntaxin 1A interactions regulate transporter channel activity and dopaminergic synaptic transmission. Proc. Natl. Acad. Sci. USA 105: 14192-14197.
Castagna, M., A. Soragna, S.A. Mari, M. Santacroce, S. Betté, P.G. Mandela, G. Rudnick, A. Peres, and V.F. Sacchi. (2007). Interaction between lysine 102 and aspartate 338 in the insect amino acid cotransporter KAAT1. Am. J. Physiol. Cell Physiol. 293: C1286-1295.
Castagna, M., C. Shayakul, D. Trotti, V.F. Sacchi, W.R. Harvey, and M.A. Hediger. (1998). Cloning and characterization of a potassium-coupled amino acid transporter. Proc. Natl. Acad. Sci. USA 95: 5395-5400.
Castillero, E., E. Fitzpatrick, S.J. Keeney, A.M. D''Angelo, B.B. Pressly, M.T. Simpson, M. Kurade, W.C. Erwin, V. Moreno, C. Camillo, H.J. Shukla, V.V. Inamdar, A. Aghali, J.B. Grau, E. Salvati, I. Nissim, L. Rauova, M.A. Oyama, S.J. Stachelek, C. Brown, A.M. Krieger, R.J. Levy, and G. Ferrari. (2023). Decreased serotonin transporter activity in the mitral valve contributes to progression of degenerative mitral regurgitation. Sci Transl Med 15: eadc9606.
Chan, M.C., E. Procko, and D. Shukla. (2022). Structural Rearrangement of the Serotonin Transporter Intracellular Gate Induced by Thr276 Phosphorylation. ACS Chem Neurosci 13: 933-945.
Chater, R.C., A.S. Quinn, K. Wilson, Z.J. Frangos, P. Sutton, S. Jayakumar, C.L. Cioffi, M.L. O''Mara, and R.J. Vandenberg. (2023). The efficacy of the analgesic GlyT2 inhibitor, ORG25543, is determined by two connected allosteric sites. J Neurochem. [Epub: Ahead of Print]
Chen, J.-G. and G. Rudnik. (2000). Permeation and gating residues in serotonin transporter. Proc. Natl. Acad. Sci. USA 97: 1044-1049.
Chen, N., J. Rickey, J.L. Berfield, and M.E.A. Reith. (2004). Aspartate 345 of the dopamine transporter is critical for conformational changes in substrate translocation and cocaine binding. J. Biol. Chem. 279: 5508-5519.
Chen, R. (2024). Cholesterol modulation of interactions between psychostimulants and dopamine transporters. Adv Pharmacol 99: 35-59.
Chen, S., X. Huang, X. Zhang, C. Li, and Y.W. Zhang. (2024). A Conserved Intramolecular Ion-Pair Plays a Critical but Divergent Role in Regulation of Dimerization and Transport Function among the Monoamine Transporters. Int J Mol Sci 25:.
Cheng, M.H. and I. Bahar. (2013). Coupled global and local changes direct substrate translocation by neurotransmitter-sodium symporter ortholog LeuT. Biophys. J. 105: 630-639.
Cheng, M.H. and I. Bahar. (2014). Complete Mapping of Substrate Translocation Highlights the Role of LeuT N-terminal Segment in Regulating Transport Cycle. PLoS Comput Biol 10: e1003879.
Cheng, M.H., J. Garcia-Olivares, S. Wasserman, J. DiPietro, and I. Bahar. (2017). Allosteric Modulation of Human Dopamine Transporter Activity under Conditions Promoting its Dimerization. J. Biol. Chem. [Epub: Ahead of Print]
Cheng, Y.Q., R.X. Zhang, X.Y. Li, X.T. Zhou, M. Chen, and A.J. Liu. (2024). The Dopamine Transporter Is a New Target for Ischemic Stroke. CNS Neurosci Ther 30: e70092.
Christiansen, B., A.K. Meinild, A.A. Jensen, and H. Braüner-Osborne. (2007). Cloning and characterization of a functional human γ-aminobutyric acid (GABA) transporter, human GAT-2. J. Biol. Chem. 282: 19331-19341.
Cioffi, C.L. (2018). Glycine transporter-1 inhibitors: a patent review (2011-2016). Expert Opin Ther Pat 28: 197-210.
Clark, J.A. and S.G. Amara. (1993). Amino acid neurotransmitter transporters: structure, function, and molecular diversity. BioEssays 15: 323-332.
Coleman, J.A., D. Yang, Z. Zhao, P.C. Wen, C. Yoshioka, E. Tajkhorshid, and E. Gouaux. (2019). Serotonin transporter-ibogaine complexes illuminate mechanisms of inhibition and transport. Nature 569: 141-145.
Coleman, J.A., E.M. Green, and E. Gouaux. (2016). X-ray structures and mechanism of the human serotonin transporter. Nature 532: 334-339.
Danbolt, N.C., B. López-Corcuera, and Y. Zhou. (2021). Reconstitution of GABA, Glycine and Glutamate Transporters. Neurochem Res. [Epub: Ahead of Print]
Dang, C., Q. Bian, F. Wang, H. Wang, and Z. Liang. (2024). Machine learning identifies SLC6A14 as a novel biomarker promoting the proliferation and metastasis of pancreatic cancer via Wnt/β-catenin signaling. Sci Rep 14: 2116.
Danilczyk, U., R. Sarao, C. Remy, C. Benabbas, G. Stange, A. Richter, S. Arya, J.A. Pospisilik, D. Singer, S.M. Camargo, V. Makrides, T. Ramadan, F. Verrey, C.A. Wagner, and J.M. Penninger. (2006). Essential role for collectrin in renal amino acid transport. Nature 444: 1088-1091.
Darbinian, N., N. Merabova, G. Tatevosian, S. Adele, A. Darbinyan, M.F. Morrison, C.L. DeVane, S. Ramamoorthy, L. Goetzl, and M.E. Selzer. (2024). Prenatal Opioid and Alcohol Exposures: Association with Altered Placental Serotonin Transporter Structure and/or Expression. Int J Mol Sci 25:.
Day, I., M. Tamboline, L. Lueptow, I. Zhuravka, T. Diep, I. Tkachyova, S. Xu, A. Schulze, and G.S. Lipshutz. (2025). [F]FDG-PET and [F]MPPF-PET are brain biomarkers for the creatine transporter Slc6a8 loss of function mutation. Sci Rep 15: 7280.
Dayan, O., A. Nagarajan, R. Shah, A. Ben-Yona, L.R. Forrest, and B.I. Kanner. (2017). An extra amino acid residue in transmembrane domain 10 of the GABA transporter GAT-1 is required for efficient ion-coupled transport. J. Biol. Chem. [Epub: Ahead of Print]
Dehury, B., S. Mishra, S. Panda, M.K. Singh, N.L. Simha, and S. Pati. (2025). Structural Dynamics of Neutral Amino Acid Transporter SLC6A19 in Simple and Complex Lipid Bilayers. J. Cell. Biochem. 126: e30693.
Demchyshyn, L.L., Z.B. Pristupa, K.S. Sugamori, E.L. Barker, R.D. Blakely, W.J. Wolfgang, M.A. Forte, and H.B. Niznik. (1994). Cloning, expression, and localization of a chloride-facilitated, cocaine-sensitive serotonin transporter from Drosophila melanogaster. Proc. Natl. Acad. Sci. USA 91: 5158-5162.
Deng, J., X. Zheng, L. Shang, C.G. Zhan, and F. Zheng. (2022). Gender differences in cocaine-induced hyperactivity and dopamine transporter trafficking to the plasma membrane. Addict Biol 27: e13236.
Deutschbauer, A., M.N. Price, K.M. Wetmore, W. Shao, J.K. Baumohl, Z. Xu, M. Nguyen, R. Tamse, R.W. Davis, and A.P. Arkin. (2011). Evidence-based annotation of gene function in Shewanella oneidensis MR-1 using genome-wide fitness profiling across 121 conditions. PLoS Genet 7: e1002385.
Devlin, A.M., U. Brain, J. Austin, and T.F. Oberlander. (2010). Prenatal exposure to maternal depressed mood and the MTHFR C677T variant affect SLC6A4 methylation in infants at birth. PLoS One 5: e12201.
Diep, T. and G.S. Lipshutz. (2025). Evaluation of SLC6A8 species conservation and the effect of pathogenic variants on creatine transport. HGG Adv 6: 100489. [Epub: Ahead of Print]
Ding, X., D. Yan, X. Zhang, B. Liu, and G. Zhu. (2021). Metabolomics Analysis of the Effect of GAT-2 Deficiency on Th1 Cells in Mice. J Proteome Res 20: 5054-5063.
Donly, C., L. Verellen, W. Cladman, and S. Caveney. (2007). Functional comparison of full-length and N-terminal-truncated octopamine transporters from Lepidoptera. Insect Biochem Mol Biol 37: 933-940.
Feldman, D.H., W.R. Harvey, and B.R. Stevens. (2000). A novel electrogenic amino acid transporter is activated by K+ or Na+, is alkaline pH-dependent, and is Cl--independent. J. Biol. Chem. 275: 24518-24526.
Fenker KE., Hansen AA., Chong CA., Jud MC., Duffy BA., Norton JP., Hansen JM. and Stanfield GM. (2014). SLC6 family transporter SNF-10 is required for protease-mediated activation of sperm motility in C. elegans. Dev Biol. 393(1):171-82.
Fenollar-Ferrer, C., T. Stockner, T.C. Schwarz, A. Pal, J. Gotovina, T. Hofmaier, K. Jayaraman, S. Adhikary, O. Kudlacek, A.R. Mehdipour, S. Tavoulari, G. Rudnick, S.K. Singh, R. Konrat, H.H. Sitte, and L.R. Forrest. (2014). Structure and regulatory interactions of the cytoplasmic terminal domains of serotonin transporter. Biochemistry 53: 5444-5460.
Fjorback, A.W., S. Sundbye, J.C. Dächsel, S. Sinning, O. Wiborg, and P.H. Jensen. (2011). P25α / TPPP expression increases plasma membrane presentation of the dopamine transporter and enhances cellular sensitivity to dopamine toxicity. FEBS J. 278: 493-505.
Focht, D., C. Neumann, J. Lyons, A. Eguskiza Bilbao, R. Blunck, L. Malinauskaite, I.O. Schwarz, J.A. Javitch, M. Quick, and P. Nissen. (2020). A non-helical region in transmembrane helix 6 of hydrophobic amino acid transporter MhsT mediates substrate recognition. EMBO. J. e105164. [Epub: Ahead of Print]
Foster, J.D., J.W. Yang, A.E. Moritz, S. Challasivakanaka, M.A. Smith, M. Holy, K. Wilebski, H.H. Sitte, and R.A. Vaughan. (2012). Dopamine transporter phosphorylation site threonine 53 regulates substrate reuptake and amphetamine-stimulated efflux. J. Biol. Chem. 287: 29702-29712.
Frangos, Z.J., K.A. Wilson, H.M. Aitken, R. Cantwell Chater, R.J. Vandenberg, and M.L. O''Mara. (2023). Membrane cholesterol regulates inhibition and substrate transport by the glycine transporter, GlyT2. Life Sci Alliance 6:.
Gabrielsen, M., A.W. Ravna, K. Kristiansen, and I. Sylte. (2012). Substrate binding and translocation of the serotonin transporter studied by docking and molecular dynamics simulations. J Mol Model 18: 1073-1085.
Galli, A., R.D. Blakely, and L.J. DeFelice. (1998) Patch-clamp and amperometric recordings from norepinephrine transporters: channels activity and voltage-dependent uptake. Proc. Natl. Acad. Sci. USA 95: 13260-13265.
García-Delgado, M., P. García-Miranda, M.J. Peral, M.L. Calonge, and A.A. Ilundáin. (2007). Ontogeny up-regulates renal Na+/Cl-/creatine transporter in rat. Biochim. Biophys. Acta. 1768: 2841-2848.
Gill, J.L., D. Capper, J.F. Vanbellinghen, S.K. Chung, R.J. Higgins, M.I. Rees, G.D. Shelton, and R.J. Harvey. (2011). Startle disease in Irish wolfhounds associated with a microdeletion in the glycine transporter GlyT2 gene. Neurobiol Dis 43: 184-189.
Gimenez C., Perez-Siles G., Martinez-Villarreal J., Arribas-Gonzalez E., Jimenez E., Nunez E., de Juan-Sanz J., Fernandez-Sanchez E., Garcia-Tardon N., Ibanez I., Romanelli V., Nevado J., James VM., Topf M., Chung SK., Thomas RH., Desviat LR., Aragon C., Zafra F., Rees MI., Lapunzina P., Harvey RJ. and Lopez-Corcuera B. (2012). A novel dominant hyperekplexia mutation Y705C alters trafficking and biochemical properties of the presynaptic glycine transporter GlyT2. J Biol Chem. 287(34):28986-9002.
Goldstein, J., A. Thomas-Wilson, E. Groopman, V. Aggarwal, S. Bianconi, R. Fernandez, K. Hart, N. Longo, N. Liang, D. Reich, H. Wallis, M. Weaver, S. Young, and S. Mercimek-Andrews. (2024). ClinGen variant curation expert panel recommendations for classification of variants in GAMT, GATM and SLC6A8 for cerebral creatine deficiency syndromes. Mol Genet Metab 142: 108362. [Epub: Ahead of Print]
Gotfryd, K., T. Boesen, J.S. Mortensen, G. Khelashvili, M. Quick, D.S. Terry, J.W. Missel, M.V. LeVine, P. Gourdon, S.C. Blanchard, J.A. Javitch, H. Weinstein, C.J. Loland, P. Nissen, and U. Gether. (2020). X-ray structure of LeuT in an inward-facing occluded conformation reveals mechanism of substrate release. Nat Commun 11: 1005.
Gradisch, R., D. Szöllősi, M. Niello, E. Lazzarin, H.H. Sitte, and T. Stockner. (2022). Occlusion of the human serotonin transporter is mediated by serotonin-induced conformational changes in the bundle domain. J. Biol. Chem. 101613. [Epub: Ahead of Print]
Grouleff, J., S. Søndergaard, H. Koldsø, and B. Schiøtt. (2015). Properties of an Inward-Facing State of LeuT: Conformational Stability and Substrate Release. Biophys. J. 108: 1390-1399.
Hägglund, M.G., S.V. Hellsten, S. Bagchi, A. Ljungdahl, V.C. Nilsson, S. Winnergren, O. Stephansson, J. Rumaks, S. Svirskis, V. Klusa, H.B. Schiöth, and R. Fredriksson. (2013). Characterization of the transporterB0AT3 (Slc6a17) in the rodent central nervous system. BMC Neurosci 14: 54.
Hastrup, H., A. Karlin, and J.A. Javitch. (2001). Symmetrical dimer of the human dopamine transporter revealed by cross-linking Cys-306 at the extracellular end of the sixth transmembrane segment. Proc. Natl. Acad. Sci. USA 98: 10055-10060.
Hauf, K., L. Barsch, D. Bauer, R. Buchert, A. Armbruster, L. Frauenfeld, U. Grasshoff, and V. Eulenburg. (2020). GlyT1 Encephalopathy: Characterization of presumably disease causing GlyT1 mutations. Neurochem Int 104813. [Epub: Ahead of Print]
Henry, L.K., H. Iwamoto, J.R. Field, K. Kaufmann, E.S. Dawson, M.T. Jacobs, C. Adams, B. Felts, I. Zdravkovic, V. Armstrong, S. Combs, E. Solis, G. Rudnick, S.Y. Noskov, L.J. DeFelice, J. Meiler, and R.D. Blakely. (2011). A conserved asparagine residue in transmembrane segment 1 (TM1) of serotonin transporter dictates chloride-coupled neurotransmitter transport. J. Biol. Chem. 286: 30823-30836.
Hong, W.C. and S.G. Amara. (2010). Membrane cholesterol modulates the outward facing conformation of the dopamine transporter and alters cocaine binding. J. Biol. Chem. 285: 32616-32626.
Hopkins, S.C., S. Sunkaraneni, E. Skende, J. Hing, J.A. Passarell, A. Loebel, and K.S. Koblan. (2015). Pharmacokinetics and Exposure-Response Relationships of Dasotraline in the Treatment of Attention-Deficit/Hyperactivity Disorder in Adults. Clin Drug Investig. [Epub: Ahead of Print]
Hu, J., C. Weise, C. Böttcher, H. Fan, and J. Yin. (2017). Expression, purification and structural analysis of functional GABA transporter 1 using the baculovirus expression system. Beilstein J Org Chem 13: 874-882.
Hu, Y., E.A. Ehli, J.J. Hudziak, and G.E. Davies. (2012). Berberine and evodiamine influence serotonin transporter (5-HTT) expression via the 5-HTT-linked polymorphic region. Pharmacogenomics J 12: 372-378.
Humińska-Lisowska, K., K. Chmielowiec, A. Strońska-Pluta, J. Chmielowiec, A. Suchanecka, J. Masiak, M. Michałowska-Sawczyn, A. Boroń, P. Cięszczyk, and A. Grzywacz. (2023). Epigenetic Analysis of the Dopamine Transporter Gene with a Focus on Personality Traits in Athletes. Int J Mol Sci 24:.
Ito, K., K. Kidokoro, H. Sezutsu, J. Nohata, K. Yamamoto, I. Kobayashi, K. Uchino, A. Kalyebi, R. Eguchi, W. Hara, T. Tamura, S. Katsuma, T. Shimada, K. Mita, and K. Kadono-Okuda. (2008). Deletion of a gene encoding an amino acid transporter in the midgut membrane causes resistance to a Bombyx parvo-like virus. Proc. Natl. Acad. Sci. USA 105: 7523-7527.
Ito, K., S. Shimura, S. Katsuma, Y. Tsuda, J. Kobayashi, H. Tabunoki, T. Yokoyama, T. Shimada, and K. Kadono-Okuda. (2016). Gene expression and localization analysis of Bombyx mori bidensovirus and its putative receptor in B. mori midgut. J Invertebr Pathol 136: 50-56.
Ito, K., T. Fujii, T. Yokoyama, and K. Kadono-Okuda. (2018). Decrease in the expression level of the gene encoding the putative Bombyx mori bidensovirus receptor during virus infection. Arch Virol 163: 3327-3338.
Jayanthi, L.D., S. Apparsundaram, M.D. Malone, E. Ward, D.M. Miller, M. Eppler, and R.D. Blakely. (1998). Mol. Pharmacol. 54: 601-609.
Jayaraman, K., A.K. Das, D. Luethi, D. Szöllősi, G.J. Schütz, M.E.A. Reith, H.H. Sitte, and T. Stockner. (2020). SLC6 transporter oligomerization. J Neurochem. [Epub: Ahead of Print]
Jayaraman, K., A.N. Morley, D. Szöllősi, T.A. Wassenaar, H.H. Sitte, and T. Stockner. (2018). Dopamine transporter oligomerization involves the scaffold domain, but spares the bundle domain. PLoS Comput Biol 14: e1006229.
Jha, P., L. Ragnarsson, and R.J. Lewis. (2020). Structure-Function of the High Affinity Substrate Binding Site (S1) of Human Norepinephrine Transporter. Front Pharmacol 11: 217.
Jiang, G., L. Zhuang, S. Miyauchi, K. Miyake, Y.-J. Fei, and V. Ganapathy. (2005). A Na+/Cl--coupled GABA transporter, GAT-1, from Caenorhabditis elegans. Structural and functional features, specific expression in GABA-ergic neurons, and involvement in muscle function. J. Biol. Chem. 280: 2065-2077.
Jimenez-Torres, A.C., J.A. Hastie, S.E. Davis, K.D. Porter, B. Lei, O. Moukha-Chafiq, S. Zhang, T.H. Nguyen, S. Ananthan, C.E. Augelli-Szafran, and J. Zhu. (2025). Identification of pyrimidine structure-based compounds as allosteric ligands of the dopamine transporter as therapeutic agents for NeuroHIV. J Pharmacol Exp Ther 392: 100021.
Jomura, R., S.I. Akanuma, M. Tachikawa, and K.I. Hosoya. (2022). SLC6A and SLC16A family of transporters: Contribution to transport of creatine and creatine precursors in creatine biosynthesis and distribution. Biochim. Biophys. Acta. Biomembr 1864: 183840.
Just, H., H.H. Sitte, J.A. Schmid, M. Freissmuth, and O. Kudlacek. (2004). Identification of an additional interaction domain in transmembrane domains 11 and 12 that supports oligomer formation in the human serotonin transporter. J. Biol. Chem. 279: 6650-6657.
Kahen, A., H. Kavus, A. Geltzeiler, C. Kentros, C. Taylor, E. Brooks, L. Green Snyder, and W. Chung. (2021). Neurodevelopmental phenotypes associated with pathogenic variants in. J Med Genet. [Epub: Ahead of Print]
Kanner, B.I. (2003). Transmembrane domain I of the γ-aminobutyric acid transporter GAT-1 plays a crucial role in the transition between cation leak and transport modes. J. Biol. Chem. 278: 3705-3712.
Karagöl, T., A. Karagöl, and S. Zhang. (2024). Structural bioinformatics studies of serotonin, dopamine and norepinephrine transporters and their AlphaFold2 predicted water-soluble QTY variants and uncovering the natural mutations of L->Q, I->T, F->Y and Q->L, T->I and Y->F. PLoS One 19: e0300340.
Kardos, J., A. Palló, A. Bencsura, and A. Simon. (2010). Assessing structure, function and druggability of major inhibitory neurotransmitter γ-aminobutyrate symporter subtypes. Curr. Med. Chem. 17: 2203-2213.
Kaufmann, K.W., E.S. Dawson, L.K. Henry, J.R. Field, R.D. Blakely, and J. Meiler. (2009). Structural determinants of species-selective substrate recognition in human and Drosophila serotonin transporters revealed through computational docking studies. Proteins 74: 630-642.
Kavanaugh, M.P. (1998). Neurotransmitter transport: models in flux. Proc. Natl. Acad. Sci. USA 95: 12737-12738.
Keighron, J.D., J. Bonaventura, Y. Li, J.W. Yang, E.M. DeMarco, M. Hersey, J. Cao, W. Sandtner, M. Michaelides, H.H. Sitte, A.H. Newman, and G. Tanda. (2023). Interactions of calmodulin kinase II with the dopamine transporter facilitate cocaine-induced enhancement of evoked dopamine release. Transl Psychiatry 13: 202.
Khafizov, K., R. Staritzbichler, M. Stamm, and L.R. Forrest. (2010). A study of the evolution of inverted-topology repeats from LeuT-fold transporters using AlignMe. Biochemistry 49: 10702-10713.
Khoshbouei, H., H. Wang, J.D. Lechleiter, J.A. Javitch, and A. Galli. (2003). Amphetamine-induced dopamine efflux. A voltage-sensitive and intracellular Na+-dependent mechanism. J. Biol. Chem. 278: 12070-12077.
Kilic, F. and G. Rudnick. (2000). Oligomerization of serotonin transporter and its functional consequences. Proc. Natl. Acad. Sci. USA 97: 3106-3111.
Kim, H., M.J. Rogers, J.E. Richmond, and S.L. McIntire. (2004). SNF-6 is an acetylcholine transporter interacting with the dystrophin complex in Caenorhabditis elegans. Nature 430: 891-896.
Kinjo, A., T. Koito, S. Kawaguchi, and K. Inoue. (2013). Evolutionary History of the GABA Transporter (GAT) Group Revealed by Marine Invertebrate GAT-1. PLoS One 8: e82410.
Kniazeff, J., C.J. Loland, N. Goldberg, M. Quick, S. Das, H.H. Sitte, J.A. Javitch, and U. Gether. (2005). Intramolecular cross-linking in a bacterial homolog of mammalian SLC6 neurotransmitter transporters suggests an evolutionary conserved role of transmembrane segments 7 and 8. Neuropharmacology 49: 715-723.
Koijam, A.S., A.C. Hijam, A.S. Singh, P. Jaiswal, K. Mukhopadhyay, U. Rajamma, and R. Haobam. (2020). Association of Dopamine Transporter Gene with Heroin Dependence in an Indian Subpopulation from Manipur. J Mol Neurosci. [Epub: Ahead of Print]